Probable aconitate hydratase 2 (ACO2, YJL200C, UniProt P39533); also called Aconitase, Citrate hydro-lyase

Organism: Saccharomyces cerevisiae S288C
EC: 4.2.1.-
General function: Involved in metabolic process
Specific function: Citrate = isocitrate

Pathways:
Citrate cycle (TCA cycle) (ec00020); Glyoxylate and dicarboxylate metabolism (ec00630)

Metabolites:
Isocitric acid; Citric acid

Gene Ontology:
Function: catalytic activity; lyase activity; binding; metal cluster binding; iron-sulfur cluster binding; carbon-oxygen lyase activity; hydro-lyase activity; 4 iron, 4 sulfur cluster binding; aconitate hydratase activity
Process: tricarboxylic acid cycle; metabolic process; cellular metabolic process; cofactor metabolic process; coenzyme metabolic process; acetyl-CoA metabolic process; acetyl-CoA catabolic process

References:
PMID 7754713, PMID 8641269, PMID 14562106